Pathway figure: Stachybotrys chartarum—A Hidden Treasure: Secondary Metabolites, Bioactivities, and Biotechnological Relevance
Paper: Stachybotrys chartarum—A Hidden Treasure: Secondary Metabolites, Bioactivities, and Biotechnological Relevance. Sabrin R. M. Ibrahim, et al. J Fungi (Basel). 2022 May;8(5):504. PMC9144806, SF4

Caption: Biosynthetic pathway of bistachybotrysins A–C (73–75) [].
